Candidate Homo sapiens genes, from OCR of the figure and alias matching: GPAT4, DCR, LPA, MAG

Caption: A schematic model showing the proposed biosynthetic pathway for cutin. Hydroxy fatty acid containing TAG is synthesized by the acylation of 16-hydroxy fatty acid (MHFA) and/or 10,16-dihydroxy fatty acid (DHFA) to glycerol 3-phosphate (G3P) by specific acyltransferases (Gpat4 and Gpat6) to give lysophosphatidic acid (LPA) and MAG by the same enzyme. The synthesized MAG is acylated by a MAG acyltransferase to DAG. The last step in this pathway is catalyzed by DAG acyltransferase (DCR; At5g23940), which transfers an acyl group to DAG to form a TAG. The synthesized TAG could be either stored or transported for the synthesis of lipid-based cuticular polymers. The unusual hydroxy fatty acids are excluded from the membrane lipids. The stored TAG can be hydrolyzed by bodyguard gene (BDG) product to generate hydroxy fatty acids. The final polymerization is catalyzed by cutin synthase, and this enzyme may utilize either intact hydroxy fatty acid containing TAG or free hydroxyl fatty acids.
Paper: Defective in Cuticular Ridges (DCR) of Arabidopsis thaliana, a Gene Associated with Surface Cutin Formation, Encodes a Soluble Diacylglycerol Acyltransferase. Sapa Hima Rani, et al. J Biol Chem. 2010 Dec 3;285(49):38337-38347. PMC2992267, F8
Pathway figure: A schematic model showing the proposed biosynthetic pathway for cutin
